Oxidative stress in sepsis
Role of oxidative stress in sepsis: Mechanisms, pathways, and therapeutic strategies. Xin-Ru Yang, et al. J Pharm Anal. 2026 Apr;16(4). PMC13091083, F1

Mechanisms of oxidative stress in sepsis. Oxidative stress, the central driver of sepsis-induced organ injury, amplifies the inflammatory response and exacerbates mitochondrial dysfunction, triggering cell death (pyroptosis and ferroptosis). Collectively, these interconnected mechanisms exacerbate organ damage and increase mortality in patients with sepsis. Conversely, the activation of antioxidant pathways (e.g., nuclear factor erythroid 2-related factor 2 (Nrf-2)/heme oxygenase 1 (HO-1) axis), autophagy, and mitophagy confer cytoprotective effects, and sirtuins (SIRTs) have emerged as critical regulators of oxidative stress dynamics during sepsis progression. AMPK: adenosine monophosphate (AMP)-activated protein kinase; PI3K: phosphoinositide 3-kinase; Akt: protein kinase B; PINK1: PTEN-induced putative kinase 1; ROS: reactive oxygen species; NLRP3: NLR family pyrin domain-containing 3; MAPK: mitogen-activated protein kinase; NF-κB: nuclear factor κB; GPX4: glutathione peroxidase 4

Possible Homo sapiens genes, matched automatically to the figure's text: PINK1, SIRT3, SIRT1, NLRP3, GPX4
